Organism: Homo sapiens
Source: DisGeNet, disease

Members (2):
HLA-DQA1, HLA-DRB1

Category: Eosinophilia-Myalgia Syndrome